Pathway figure: Characteristic Gene Alterations During Fatty Acid Metabolism in the Goose Liver
Paper: Characteristic Gene Alterations During Fatty Acid Metabolism in the Goose Liver. Anna Koseniuk, et al. Genes (Basel). 2025 Oct;16(10). PMC12563001, F1
Automatic matches of the figure's words to Homo sapiens gene names (unchecked): TG, FASN, ME1, ELOVL6, ACSL1, ELOVL1, ACAT2

Caption: The schematic genetic regulation pathways induced with de novo FA substrates increasing the formulation of triglycerides, phospholipids, and cholesterol esters in the goose, induced with supplementation with carbohydrates; glucose and free fatty acids enter the hepatic cytosol, beginning glycolysis and providing Acetylo-CoA, an essential substrate for the citric acid cycle, which takes place in mitochondria; FASN (fatty acid synthase) activity is induced with SREBP1 (sterol regulatory element-binding protein 1); and FASN (belongs to the FAS enzymatic complex) catalyzes the de novo synthesis of palmitic acid (C16:0) from acetyl-CoA, using NADPH as a reducing equivalent. It acts as the entry point into the lipid synthesis network, providing saturated fatty acids (SFAs) that serve as substrates for downstream elongation and desaturation. FASN activity is tightly linked to ME1; ACSL1 converts free fatty acids into fatty acyl-CoA esters, activating them for further elongation and desaturation or incorporation into TG (lipid storage purposes) and phospholipids (membrane synthesis). Blue boxes—genes upregulated during overfeeding; ME1—malic enzyme 1; ACSL1—acyl-CoA synthetase long-chain family member 1; SCD1—stearoyl-CoA desaturase 1. The activity of the genes marked with a wide frame is modulated with ACSL1 and SCD1 activity: ELOVL6 and ELOVL1—elongation of very-long-chain fatty acids protein 6 and 1, respectively; ACAT2 (Acyl-CoA:Cholesterol Acyltransferase 2)—with a dark green colour, marks the cholesterol esters’ synthesis pathway; ELOVL1—light purple colour, marks the phospholipids’ synthesis pathway; yellow boxes—substrates for glycolysis, biosynthesis of unsaturated fatty acids, and triglyceride synthesis (created in https://BioRender.com)
